Organism: Homo sapiens (Human)

Member: 4-hydroxybenzoate polyprenyltransferase, mitochondrial, gene COQ2, UniProt Q96H96, EC 2.5.1.39
  an all-trans-polyprenyl diphosphate + 4-hydroxybenzoate => a 4-hydroxy-3-(all-trans-polyprenyl)benzoate + diphosphate [RHEA:44504] PMID:15153069, PMID:16400613, PMID:17374725, PMID:20526342, PMID:27493029
  all-trans-decaprenyl diphosphate + 4-hydroxybenzoate => 4-hydroxy-3-(all-trans-decaprenyl)benzoate + diphosphate [RHEA:44564] PMID:15153069, PMID:16400613, PMID:17374725, PMID:20526342
  all-trans-nonaprenyl diphosphate + 4-hydroxybenzoate => 4-hydroxy-3-(all-trans-nonaprenyl)benzoate + diphosphate [RHEA:17709] PMID:15153069
  Cofactors: Mg(2+)
  Location: Mitochondrion inner membrane; Multi-pass membrane protein; Matrix side
  Evidence for the pathway: experimental (PMID:16400613, PMID:17374725, PMID:15153069)
Member: Ubiquinone biosynthesis O-methyltransferase, mitochondrial, gene COQ3, UniProt Q9NZJ6, EC 2.1.1.64, 2.1.1.-, 2.1.1.114
  3,4-dihydroxy-5-(all-trans-decaprenyl)benzoate + S-adenosyl-L-methionine = 4-hydroxy-3-methoxy-5-(all-trans-decaprenyl)benzoate + S-adenosyl-L-homocysteine + H(+) [RHEA:44492] PMID:10777520, PMID:38425362
  a 3-demethylubiquinone + S-adenosyl-L-methionine = a ubiquinone + S-adenosyl-L-homocysteine [RHEA:81215] PMID:38425362
  3-demethylubiquinol-10 + S-adenosyl-L-methionine = ubiquinol-10 + S-adenosyl-L-homocysteine + H(+) [RHEA:44412] PMID:10777520
  Cofactors: Mg(2+)
  Location: Mitochondrion inner membrane; Peripheral membrane protein; Matrix side
  Evidence for the pathway: experimental (PMID:10777520, PMID:38425362)
Member: Ubiquinone biosynthesis protein COQ4 homolog, mitochondrial, gene COQ4, UniProt Q9Y3A0, EC 4.1.1.130
  4-hydroxy-3-methoxy-5-(all-trans-decaprenyl)benzoate + H(+) = 2-methoxy-6-(all-trans-decaprenyl)phenol + CO2 [RHEA:81275] PMID:38295803, PMID:38425362
  Cofactors: Zn(2+)
  Location: Mitochondrion inner membrane; Peripheral membrane protein; Matrix side
  Evidence for the pathway: experimental (PMID:18474229, PMID:30659264, PMID:38014483, PMID:38295803, PMID:38425362)
Member: 2-methoxy-6-polyprenyl-1,4-benzoquinol methylase, mitochondrial, gene COQ5, UniProt Q5HYK3, EC 2.1.1.201
  2-methoxy-6-(all-trans-decaprenyl)benzene-1,4-diol + S-adenosyl-L-methionine = 5-methoxy-2-methyl-3-(all-trans-decaprenyl)benzene-1,4-diol + S-adenosyl-L-homocysteine + H(+) [RHEA:44764] PMID:38425362
  Location: Mitochondrion inner membrane; Peripheral membrane protein; Matrix side
  Function: Methyltransferase required for the conversion of 2-decaprenyl-6-methoxy-1,4-benzoquinol (DDMQH2) to 2-decaprenyl-3-methyl-6-methoxy-1,4-benzoquinol (DMQH2).
  Evidence for the pathway: experimental (PMID:25152161, PMID:38425362)
Member: Ubiquinone biosynthesis monooxygenase COQ6, mitochondrial, gene COQ6, UniProt Q9Y2Z9, EC 1.14.15.45, 1.14.15.46
  4-hydroxy-3-(all-trans-decaprenyl)benzoate + 2 reduced [2Fe-2S]-[ferredoxin] + O2 + 2 H(+) = 3,4-dihydroxy-5-(all-trans-decaprenyl)benzoate + 2 oxidized [2Fe-2S]-[ferredoxin] + H2O [RHEA:81259] PMID:26260787, PMID:38425362
  2-methoxy-6-(all-trans-decaprenyl)phenol + 2 reduced [2Fe-2S]-[ferredoxin] + O2 + 2 H(+) = 2-methoxy-6-(all-trans-decaprenyl)benzene-1,4-diol + 2 oxidized [2Fe-2S]-[ferredoxin] + H2O [RHEA:81295] PMID:38425362
  Cofactors: FAD
  Location: Mitochondrion inner membrane; Peripheral membrane protein; Matrix side. Golgi apparatus. Cell projection
  Function: FAD-dependent monooxygenase required for two non-consecutive steps during ubiquinone biosynthesis (PubMed:26260787, PubMed:38425362). Required for the C5-ring hydroxylation during ubiquinone biosynthesis by catalyzing the hydroxylation of 4-hydroxy-3-(all-trans-decaprenyl)benzoic acid to 3,4-dihydroxy-5-(all-trans-decaprenyl)benzoic acid (PubMed:26260787, PubMed:38425362). Also acts downstream of COQ4, for the C1-hydroxylation during ubiquinone biosynthesis by catalyzing the hydroxylation of 2-methoxy-6-(all-trans-decaprenyl)phenol to 2-methoxy-6-(all-trans-decaprenyl)benzene-1,4-diol (PubMed:38425362). The electrons required for the hydroxylation reaction are funneled indirectly to COQ6 from NADPH via a ferredoxin/ferredoxin reductase system composed of FDX2 and FDXR (PubMed:26260787, PubMed:38425362).
  Evidence for the pathway: experimental (PMID:38425362)
Member: NADPH-dependent 3-demethoxyubiquinone 3-hydroxylase, mitochondrial, gene COQ7, UniProt Q99807, EC 1.14.13.253
  a 5-methoxy-2-methyl-3-(all-trans-polyprenyl)benzoquinone + NADH + O2 => a 3-demethylubiquinone + NAD(+) + H2O [RHEA:81211] PMID:23445365, PMID:28409910, PMID:38425362
  Cofactors: Fe cation
  Location: Mitochondrion inner membrane; Peripheral membrane protein; Matrix side. Mitochondrion. Nucleus. Chromosome
  Evidence for the pathway: experimental (PMID:23445365, PMID:38425362)
Member: Atypical kinase COQ8A, mitochondrial, gene COQ8A, UniProt Q8NI60, EC 2.7.-.-
  Regulation: Autoinhibited by the N-terminal domain, containing the KxGQ motif, that completely occludes the typical substrate binding pocket (PubMed:25498144, PubMed:27499294). Nucleotide-binding relieves inhibition (PubMed:27499294). Specifically inhibited by 4-anilinoquinoline compound TPP-UNC-CA157 (PubMed:36302899).
  Location: Mitochondrion membrane; Single-pass membrane protein
  Function: Atypical kinase involved in the biosynthesis of coenzyme Q, also named ubiquinone, an essential lipid-soluble electron transporter for aerobic cellular respiration (PubMed:21296186, PubMed:25498144, PubMed:25540914, PubMed:27499294, PubMed:36302899, PubMed:38425362). Its substrate specificity is still unclear: may act as a protein kinase that mediates phosphorylation of COQ3 (By similarity). According to other reports, acts as a small molecule kinase, possibly a lipid kinase that phosphorylates a prenyl lipid in the ubiquinone biosynthesis pathway, as suggested by its ability to bind coenzyme Q lipid intermediates (PubMed:25498144, PubMed:27499294). However, the small molecule kinase activity was not confirmed by another publication (By similarity). Shows an unusual selectivity for binding ADP over ATP (PubMed:25498144).
  Evidence for the pathway: experimental (PMID:25498144, PMID:36302899)
Member: Atypical kinase COQ8B, mitochondrial, gene COQ8B, UniProt Q96D53, EC 2.7.-.-
  Regulation: Autoinhibited by the N-terminal domain, containing the KxGQ motif, that completely occludes the typical substrate binding pocket. Nucleotide-binding relieves inhibition.
  Location: Mitochondrion membrane; Single-pass membrane protein. Cytoplasm, cytosol. Cell membrane
  Function: Atypical kinase involved in the biosynthesis of coenzyme Q, also named ubiquinone, an essential lipid-soluble electron transporter for aerobic cellular respiration (PubMed:24270420, PubMed:36302899, PubMed:38425362). Its substrate specificity is still unclear: may act as a protein kinase that mediates phosphorylation of COQ3 (PubMed:38425362). According to other reports, acts as a small molecule kinase, possibly a lipid kinase that phosphorylates a prenyl lipid in the ubiquinone biosynthesis pathway, as suggested by its ability to bind coenzyme Q lipid intermediates (By similarity). However, the small molecule kinase activity was not confirmed by another publication (PubMed:38425362). Required for podocyte migration (PubMed:24270420).
  Evidence for the pathway: experimental (PMID:36302899, PMID:38425362)
Member: Ubiquinone biosynthesis protein COQ9, mitochondrial, gene COQ9, UniProt O75208
  Location: Mitochondrion
  Function: Membrane-associated protein that warps the membrane surface to access and bind aromatic isoprenes with high specificity, including ubiquinone (CoQ) isoprene intermediates and presents them directly to COQ7, therefore facilitating the COQ7-mediated hydroxylase step (PubMed:25339443, PubMed:30661980, PubMed:38425362). Participates in the biosynthesis of coenzyme Q, also named ubiquinone, an essential lipid-soluble electron transporter for aerobic cellular respiration (PubMed:25339443, PubMed:30661980).
  Evidence for the pathway: by similarity
Member: All trans-polyprenyl-diphosphate synthase PDSS1, gene PDSS1, UniProt Q5T2R2, EC 2.5.1.91
  7 isopentenyl diphosphate + (2E,6E)-farnesyl diphosphate => all-trans-decaprenyl diphosphate + 7 diphosphate [RHEA:27802] PMID:16262699
  6 isopentenyl diphosphate + (2E,6E)-farnesyl diphosphate => all-trans-nonaprenyl diphosphate + 6 diphosphate [RHEA:55364]
  Cofactors: Mg(2+)
  Location: Mitochondrion
  Evidence for the pathway: experimental (PMID:16262699)
Member: All trans-polyprenyl-diphosphate synthase PDSS2, gene PDSS2, UniProt Q86YH6, EC 2.5.1.91
  7 isopentenyl diphosphate + (2E,6E)-farnesyl diphosphate => all-trans-decaprenyl diphosphate + 7 diphosphate [RHEA:27802] PMID:16262699
  6 isopentenyl diphosphate + (2E,6E)-farnesyl diphosphate => all-trans-nonaprenyl diphosphate + 6 diphosphate [RHEA:55364]
  Location: Mitochondrion
  Evidence for the pathway: experimental (PMID:16262699)
Member: NAD(P)H oxidoreductase RTN4IP1, mitochondrial, gene RTN4IP1, UniProt Q8WWV3, EC 1.6.5.-
  a 3-demethylubiquinone + NADH + 2 H(+) = a 3-demethylubiquinol + NAD(+) [RHEA:83235] PMID:37884807
  a 3-demethylubiquinone + NADPH + 2 H(+) = a 3-demethylubiquinol + NADP(+) [RHEA:83239] PMID:37884807
  3-demethylubiquinone-10 + NADH + 2 H(+) = 3-demethylubiquinol-10 + NAD(+) [RHEA:83243] PMID:37884807
  3-demethylubiquinone-10 + NADPH + 2 H(+) = 3-demethylubiquinol-10 + NADP(+) [RHEA:83247] PMID:37884807
  Location: Mitochondrion matrix. Mitochondrion outer membrane
  Function: NAD(P)H oxidoreductase involved in the ubiquinone biosynthetic pathway (PubMed:37884807). Required for the O-methyltransferase activity of COQ3 (PubMed:37884807). Able to catalyze the oxidoreduction of 3-demethylubiquinone into 3-demethylubiquinol in vitro (PubMed:37884807). However, it is unclear if 3-demethylubiquinone constitutes a substrate in vivo (PubMed:37884807). May also play a role in the regulation of retinal ganglion cell (RGC) neurite outgrowth, and hence in the development of the inner retina and optic nerve (By similarity). Appears to be a potent inhibitor of regeneration following spinal cord injury (By similarity).
  Evidence for the pathway: experimental (PMID:37884807)
Member: UbiA prenyltransferase domain-containing protein 1, gene UBIAD1, UniProt Q9Y5Z9, EC 2.5.1.-, 2.5.1.39
  menadiol + (2E,6E,10E)-geranylgeranyl diphosphate => menaquinol-4 + diphosphate [RHEA:74083] PMID:20953171
  all-trans-decaprenyl diphosphate + 4-hydroxybenzoate => 4-hydroxy-3-(all-trans-decaprenyl)benzoate + diphosphate [RHEA:44564] PMID:23374346
  Location: Endoplasmic reticulum membrane; Multi-pass membrane protein. Golgi apparatus membrane; Multi-pass membrane protein. Mitochondrion membrane; Multi-pass membrane protein. Cytoplasm. Nucleus
  Function: Prenyltransferase that mediates the formation of menaquinone-4 (MK-4) and coenzyme Q10 (PubMed:20953171, PubMed:23374346). MK-4 is a vitamin K2 isoform present at high concentrations in the brain, kidney and pancreas, and is required for endothelial cell development (PubMed:20953171). Mediates the conversion of phylloquinone (PK) into MK-4, probably by cleaving the side chain of phylloquinone (PK) to release 2-methyl-1,4-naphthoquinone (menadione; K3) and then prenylating it with geranylgeranyl pyrophosphate (GGPP) to form MK-4 (PubMed:20953171). Also plays a role in cardiovascular development independently of MK-4 biosynthesis, by acting as a coenzyme Q10 biosynthetic enzyme: coenzyme Q10, also named ubiquinone, plays an important antioxidant role in the cardiovascular system (PubMed:23374346). Mediates biosynthesis of coenzyme Q10 in the Golgi membrane, leading to protect cardiovascular tissues from NOS3/eNOS-dependent oxidative stress (PubMed:23374346).
  Evidence for the pathway: experimental (PMID:20953171)

Pathway: ubiquinone biosynthesis (cofactor biosynthesis) in Homo sapiens (Human).
